MNXR130555: 3alpha-(17beta)-hydroxysteroid dehydrogenase (NAD(+))

Reaction: NADH + H(+) + 3alpha-hydroxy-5beta-androstan-17-one = 5beta-androstane-3alpha,17beta-diol + NAD(+)
Mass and charge balanced.
Compounds:
- NADH (MNXM10; chebi:57945), C21H27N7O14P2, charge -2, SMILES NC(=O)C1=CN([C@@H]2O[C@H](COP(=O)([O-])OP(=O)([O-])OC[C@H]3O[C@@H](N4C=NC5=C4N=CN=C5N)[C@H](O)[C@@H]3O)[C@@H](O)[C@H]2O)C=CC1
- H(+) (MNXM1; mnx:PROTON), H, charge 1, SMILES [H+]
- 3alpha-hydroxy-5beta-androstan-17-one (MNXM732617; chebi:28195), C19H30O2, charge 0, SMILES C[C@]12CC[C@@H](O)C[C@H]1CC[C@@H]1[C@@H]2CC[C@]2(C)C(=O)CC[C@@H]12
- 5beta-androstane-3alpha,17beta-diol (MNXM1107823; chebi:36714), C19H32O2, charge 0, SMILES C[C@]12CC[C@@H](O)C[C@H]1CC[C@@H]1[C@@H]2CC[C@]2(C)[C@@H](O)CC[C@@H]12
- NAD(+) (MNXM8; chebi:57540), C21H26N7O14P2, charge -1, SMILES NC(=O)C1=CC=C[N+]([C@@H]2O[C@H](COP(=O)([O-])OP(=O)([O-])OC[C@H]3O[C@@H](N4C=NC5=C4N=CN=C5N)[C@H](O)[C@@H]3O)[C@@H](O)[C@H]2O)=C1
EC numbers: 1.1.1.239 (3alpha-(17beta)-hydroxysteroid dehydrogenase (NAD(+))); 1.1.1.51 (3(or 17)beta-hydroxysteroid dehydrogenase)

The same reaction in each source database:
- SABIO-RK 11505: NAD+ + 5beta-Androstane-3alpha,17beta-diol = NADH + H+ + 3alpha-Hydroxy-5beta-androstan-17-one
